Equation: (2R,3S)-3-isopropylmalate = (2S)-2-isopropylmalate
Left side:
- (2R,3S)-3-isopropylmalate [(2R,3S)-3-isopropylmalate(2−)]: CHEBI:35121; formula C7H10O5, charge -2; SMILES CC(C)[C@H](C(=O)[O-])[C@@H](O)C(=O)[O-]
Right side:
- (2S)-2-isopropylmalate [(2S)-2-isopropylmalate(2−)]: CHEBI:1178; formula C7H10O5, charge -2; SMILES CC(C)[C@@](O)(CC(=O)[O-])C(=O)[O-]
Reaction SMILES (left to right): CC(C)[C@H](C(=O)[O-])[C@@H](O)C(=O)[O-]>>CC(C)[C@@](O)(CC(=O)[O-])C(=O)[O-]
Status: approved, chemically balanced.

Enzymes curated in Swiss-Prot (1077 proteins, 616 organisms):
- Arabidopsis thaliana (Mouse-ear cress): IIL1 (Q94AR8; experimental; PMID:19597944); SSU3 (Q9LYT7; curator inference; PMID:19597944); SSU2 (Q9ZW84; curator inference; PMID:19597944); SSU1 (Q9ZW85; experimental; PMID:19597944)
- Methanocaldococcus jannaschii (strain ATCC 43067 / DSM 2661 / JAL-1 / JCM 10045 / NBRC 100440) (Methanococcus jannaschii): leuC (P81291; experimental; PMID:17449626); leuD (Q58673; experimental; PMID:17449626)
- Salmonella typhimurium (strain LT2 / SGSC1412 / ATCC 700720): leuD1 (P04787; experimental; PMID:7026530); leuC1 (P15717; experimental; PMID:7026530); leuD2 (Q8ZRI9); leuC2 (Q8ZRJ0; by sequence model)
- Acaryochloris marina (strain MBIC 11017): leuC (B0CG35; by sequence model)
- Acetivibrio thermocellus (strain ATCC 27405 / DSM 1237 / JCM 9322 / NBRC 103400 / NCIMB 10682 / NRRL B-4536 / VPI 7372) (Clostridium thermocellum): leuC (A3DHI4; by sequence model)
- Acidiphilium cryptum (strain JF-5): leuC (A5G0G6; by sequence model)
- Acidithiobacillus ferrooxidans (strain ATCC 23270 / DSM 14882 / CIP 104768 / NCIMB 8455) (Ferrobacillus ferrooxidans (strain ATCC 23270)): leuC (B7J5E0; by sequence model); leuD (B7J5S3; by sequence model)
- Acidithiobacillus ferrooxidans (strain ATCC 53993 / BNL-5-31) (Leptospirillum ferrooxidans (ATCC 53993)): leuC (B5ENJ1; by sequence model); leuD (B5ENJ2; by sequence model)
- Acidobacterium capsulatum (strain ATCC 51196 / DSM 11244 / BCRC 80197 / JCM 7670 / NBRC 15755 / NCIMB 13165 / 161): leuD (C1F6Z9; by sequence model); leuC (C1F700; by sequence model)
- Acidothermus cellulolyticus (strain ATCC 43068 / DSM 8971 / 11B): leuD (A0LVA2; by sequence model); leuC (A0LVA3; by sequence model)
- Acidovorax ebreus (strain TPSY) (Diaphorobacter sp. (strain TPSY)): leuC (B9MDK8; by sequence model); leuD (B9MDL1; by sequence model)
- Acidovorax sp. (strain JS42): leuC (A1WAS7; by sequence model); leuD (A1WAT0; by sequence model)
- Acinetobacter baumannii (strain AB0057): leuC (B7I4E1; by sequence model); leuD (B7I4E2; by sequence model)
- Acinetobacter baumannii (strain AB307-0294): leuD (B7H0T6; by sequence model); leuC (B7H0T7; by sequence model)
- Acinetobacter baumannii (strain ACICU): leuC (B2I359; by sequence model); leuD (B2I360; by sequence model)
- Acinetobacter baumannii (strain ATCC 17978 / DSM 105126 / CIP 53.77 / LMG 1025 / NCDC KC755 / 5377): leuC (A3M1S8; by sequence model); leuD (A3M1S9; by sequence model)
- Acinetobacter baumannii (strain AYE): leuD (B0V4L7; by sequence model)
- Acinetobacter baumannii (strain SDF): leuD (B0VLB1; by sequence model)
- Acinetobacter baylyi (strain ATCC 33305 / BD413 / ADP1): leuD (Q6FEV8; by sequence model); leuC (Q6FEW0; by sequence model)
- Actinobacillus pleuropneumoniae serotype 3 (strain JL03): leuD (B0BS43; by sequence model); leuC (B0BS44; by sequence model)
- Actinobacillus pleuropneumoniae serotype 5b (strain L20): leuD (A3MYL0; by sequence model); leuC (A3MYL1; by sequence model)
- Actinobacillus pleuropneumoniae serotype 7 (strain AP76): leuD (B3GZY0; by sequence model); leuC (B3GZY1; by sequence model)
- Actinobacillus succinogenes (strain ATCC 55618 / DSM 22257 / CCUG 43843 / 130Z): leuC (A6VQL0; by sequence model); leuD (A6VQL1; by sequence model)
- Actinoplanes teichomyceticus: leuC (Q44427; by sequence model); leuD (Q44428)
- Aeromonas hydrophila subsp. hydrophila (strain ATCC 7966 / DSM 30187 / BCRC 13018 / CCUG 14551 / JCM 1027 / KCTC 2358 / NCIMB 9240 / NCTC 8049): leuD (A0KGM6; by sequence model); leuC (A0KGM7; by sequence model)
- Aeromonas salmonicida (strain A449): leuC (A4SR64; by sequence model); leuD (A4SR65; by sequence model)
- Afipia carboxidovorans (strain ATCC 49405 / DSM 1227 / KCTC 32145 / OM5) (Oligotropha carboxidovorans): leuC (B6JAQ9; by sequence model); leuD (B6JAR2; by sequence model)
- Agrobacterium fabrum (strain C58 / ATCC 33970) (Agrobacterium tumefaciens (strain C58)): leuD (Q8UBR0; by sequence model); leuC (Q8UBY9; by sequence model)
- Akkermansia muciniphila (strain ATCC BAA-835 / DSM 22959 / JCM 33894 / BCRC 81048 / CCUG 64013 / CIP 107961 / Muc): leuC (B2UPW8; by sequence model)
- Albidiferax ferrireducens (strain ATCC BAA-621 / DSM 15236 / T118) (Rhodoferax ferrireducens): leuD (Q21XI0; by sequence model)
- Alcanivorax borkumensis (strain ATCC 700651 / DSM 11573 / NCIMB 13689 / SK2): leuC (Q0VPI0; by sequence model); leuD (Q0VPI1; by sequence model)
- Aliarcobacter butzleri (strain RM4018) (Arcobacter butzleri): leuC (A8EQZ0; by sequence model); leuD (A8ETJ8; by sequence model)
- Aliivibrio fischeri (strain ATCC 700601 / ES114) (Vibrio fischeri): leuC (Q5E858; by sequence model); leuD (Q5E859; by sequence model)
- Aliivibrio fischeri (strain MJ11) (Vibrio fischeri): leuD (B5FGH1; by sequence model); leuC (B5FGH2; by sequence model)
- Aliivibrio salmonicida (strain LFI1238) (Vibrio salmonicida (strain LFI1238)): leuD (B6ELJ7; by sequence model); leuC (B6ELJ8; by sequence model)
- Alkalilimnicola ehrlichii (strain ATCC BAA-1101 / DSM 17681 / MLHE-1): leuD (Q0A9A9; by sequence model); leuC (Q0A9B0; by sequence model)
- Alteromonas mediterranea (strain DSM 17117 / CIP 110805 / LMG 28347 / Deep ecotype): leuC (B4RVU9; by sequence model)
- Anaeromyxobacter dehalogenans (strain 2CP-C): leuC (Q2IJC2; by sequence model); leuD (Q2IJC3; by sequence model)
- Anaeromyxobacter dehalogenans (strain ATCC BAA-258 / DSM 21875 / 2CP-1): leuC (B8J825; by sequence model); leuD (B8J826; by sequence model)
- Anaeromyxobacter sp. (strain Fw109-5): leuC (A7HBI2; by sequence model); leuD (A7HBI3; by sequence model)
- Anaeromyxobacter sp. (strain K): leuC (B4UAN0; by sequence model); leuD (B4UAN1; by sequence model)
- Anoxybacillus flavithermus (strain DSM 21510 / WK1): leuC (B7GH21; by sequence model); leuD (B7GH22; by sequence model)
- Aquifex aeolicus (strain VF5): leuC (O67078; by sequence model); leuD (O67399)
- Archaeoglobus fulgidus (strain ATCC 49558 / DSM 4304 / JCM 9628 / NBRC 100126 / VC-16): leuC2 (O28084; by sequence model); leuC1 (O28316; by sequence model); leuD2 (O28513); leuD1 (O29626)
- Aromatoleum aromaticum (strain DSM 19018 / LMG 30748 / EbN1) (Azoarcus sp. (strain EbN1)): leuD (Q5P1J7; by sequence model); leuC (Q5P1J8; by sequence model)
- Arthrobacter sp. (strain FB24): leuD (A0JXX7; by sequence model); leuC (A0JXX8; by sequence model)
- Azoarcus olearius: leuC (A1K4A1; by sequence model); leuD (A1K4A2; by sequence model)
- Azobacteroides pseudotrichonymphae genomovar. CFP2: leuD (B6YRN2; by sequence model)
- Azorhizobium caulinodans (strain ATCC 43989 / DSM 5975 / JCM 20966 / LMG 6465 / NBRC 14845 / NCIMB 13405 / ORS 571): leuD (A8ILN3; by sequence model)
- Azotobacter vinelandii: leuC (P96195; by sequence model); leuD (P96196)
- Bacillus anthracis: leuD (Q81T65; by sequence model); leuC (Q81T66; by sequence model)
- Bacillus anthracis (strain A0248): leuC (C3P4Z8; by sequence model); leuD (C3P4Z9; by sequence model)
- Bacillus anthracis (strain CDC 684 / NRRL 3495): leuD (C3L9Q4; by sequence model); leuC (C3L9Q5; by sequence model)
- Bacillus cereus (strain 03BB102): leuC (C1EMB1; by sequence model); leuD (C1EMB2; by sequence model)
- Bacillus cereus (strain AH187): leuC (B7HKC6; by sequence model); leuD (B7HKC7; by sequence model)
- Bacillus cereus (strain AH820): leuC (B7JFY7; by sequence model); leuD (B7JFY8; by sequence model)
- Bacillus cereus (strain ATCC 10987 / NRS 248): leuD (Q73B97; by sequence model); leuC (Q73B98; by sequence model)
- Bacillus cereus (strain ATCC 14579 / DSM 31 / CCUG 7414 / JCM 2152 / NBRC 15305 / NCIMB 9373 / NCTC 2599 / NRRL B-3711): leuD (Q81G09; by sequence model); leuC (Q81G10; by sequence model)
- Bacillus cereus (strain B4264): leuC (B7HHF7; by sequence model); leuD (B7HHF8; by sequence model)
- Bacillus cereus (strain G9842): leuC (B7IN95; by sequence model)
- Bacillus cereus (strain Q1): leuC (B9IUZ2; by sequence model); leuD (B9IUZ3; by sequence model)
- Bacillus cereus (strain ZK / E33L): leuD (Q63DX5; by sequence model); leuC (Q63DX6; by sequence model)
- Bacillus cytotoxicus (strain DSM 22905 / CIP 110041 / 391-98 / NVH 391-98): leuC (A7GMU3; by sequence model); leuD (A7GMU4; by sequence model)
- Bacillus licheniformis (strain ATCC 14580 / DSM 13 / JCM 2505 / CCUG 7422 / NBRC 12200 / NCIMB 9375 / NCTC 10341 / NRRL NRS-1264 / Gibson 46): leuC (Q65GJ0; by sequence model); leuD (Q65GJ1; by sequence model)
- Bacillus mycoides (strain KBAB4) (Bacillus weihenstephanensis): leuC (A9VLG9; by sequence model)
- Bacillus pumilus (strain SAFR-032): leuD (A8FFW2; by sequence model); leuC (A8FFW3; by sequence model)
- Bacillus subtilis (strain 168): leuC (P80858; by sequence model); leuD (P94568)
- Bacillus thuringiensis (strain Al Hakam): leuC (A0RBL4; by sequence model)
- Bacillus thuringiensis subsp. konkukian (strain 97-27): leuD (Q6HLF0; by sequence model); leuC (Q6HLF1; by sequence model)
- Bacillus velezensis (strain DSM 23117 / BGSC 10A6 / LMG 26770 / FZB42) (Bacillus amyloliquefaciens subsp. plantarum): leuD (A7Z7B5; by sequence model); leuC (A7Z7B6; by sequence model)
- Bacteroides fragilis (strain ATCC 25285 / DSM 2151 / CCUG 4856 / JCM 11019 / LMG 10263 / NCTC 9343 / Onslow / VPI 2553 / EN-2): leuC (Q5LAB1; by sequence model)
- Bacteroides fragilis (strain YCH46): leuC (Q64QP1; by sequence model)
- Bacteroides thetaiotaomicron (strain ATCC 29148 / DSM 2079 / JCM 5827 / CCUG 10774 / NCTC 10582 / VPI-5482 / E50): leuC (Q8A6L7; by sequence model)
- Beutenbergia cavernae (strain ATCC BAA-8 / DSM 12333 / CCUG 43141 / JCM 11478 / NBRC 16432 / NCIMB 13614 / HKI 0122): leuD (C5C3D1; by sequence model)
- Bifidobacterium adolescentis (strain ATCC 15703 / DSM 20083 / NCTC 11814 / E194a): leuC (A0ZZS7; by sequence model); leuD (A0ZZS8; by sequence model)
- Bifidobacterium animalis subsp. lactis (strain AD011): leuC (B8DVN0; by sequence model); leuD (B8DVN1; by sequence model)
- Bifidobacterium longum (strain DJO10A): leuC (B3DPI2; by sequence model); leuD (B3DPI3; by sequence model)
- Bifidobacterium longum (strain NCC 2705): leuD (Q8G4W1; by sequence model); leuC (Q8G4W2; by sequence model)
- Bifidobacterium longum subsp. infantis (strain ATCC 15697 / DSM 20088 / JCM 1222 / NCTC 11817 / S12): leuD (B7GNM6; by sequence model); leuC (B7GNM7; by sequence model)
- Blochmanniella floridana: leuC (Q7VQJ8; by sequence model); leuD (Q7VQJ9; by sequence model)
- Blochmanniella pennsylvanica (strain BPEN): leuC (Q493R2; by sequence model); leuD (Q493R3; by sequence model)
- Bordetella avium (strain 197N): leuD (Q2KYL4; by sequence model)
- Bordetella bronchiseptica (strain ATCC BAA-588 / NCTC 13252 / RB50) (Alcaligenes bronchisepticus): leuD2 (Q7WIN3; by sequence model); leuD1 (Q7WKH5; by sequence model); leuC (Q7WKH6; by sequence model)
- Bordetella parapertussis (strain 12822 / ATCC BAA-587 / NCTC 13253): leuD2 (Q7W749; by sequence model); leuD1 (Q7W930; by sequence model); leuC (Q7W931; by sequence model)
- Bordetella pertussis (strain Tohama I / ATCC BAA-589 / NCTC 13251): leuD2 (Q7VY74; by sequence model); leuC (Q7VY75; by sequence model); leuD1 (Q7VYI1; by sequence model)
- Brachyspira hyodysenteriae (strain ATCC 49526 / WA1): leuD (C0R087; by sequence model)
- Bradyrhizobium diazoefficiens (strain JCM 10833 / BCRC 13528 / IAM 13628 / NBRC 14792 / USDA 110): leuD (Q89X27; by sequence model); leuC2 (Q89X34; by sequence model); leuC1 (Q89X98; by sequence model)
- Bradyrhizobium sp. (strain BTAi1 / ATCC BAA-1182): leuD (A5E8Z8; by sequence model)
- Brevibacillus brevis (strain 47 / JCM 6285 / NBRC 100599): leuD (C0ZCK0; by sequence model)
- Brucella abortus (strain 2308): leuD (Q2YL51; by sequence model); leuC (Q2YLP7; by sequence model)
- Brucella abortus (strain S19): leuC (B2S860; by sequence model); leuD (B2SAF6; by sequence model)
- Brucella abortus biovar 1 (strain 9-941): leuD (Q579A4; by sequence model); leuC (Q57AZ0; by sequence model)
- Brucella anthropi (strain ATCC 49188 / DSM 6882 / CCUG 24695 / JCM 21032 / LMG 3331 / NBRC 15819 / NCTC 12168 / Alc 37) (Ochrobactrum anthropi): leuC (A6WXG4; by sequence model); leuD (A6X449; by sequence model)
- Brucella canis (strain ATCC 23365 / NCTC 10854 / RM-666): leuC (A9M8P2; by sequence model); leuD (A9MCG4; by sequence model)
- Brucella melitensis biotype 1 (strain ATCC 23456 / CCUG 17765 / NCTC 10094 / 16M): leuD (P65275; by sequence model); leuC (Q8YJC9; by sequence model)
- Brucella melitensis biotype 2 (strain ATCC 23457): leuC (C0RFF1; by sequence model); leuD (C0RM30; by sequence model)
- Brucella ovis (strain ATCC 25840 / 63/290 / NCTC 10512): leuC (A5VSN3; by sequence model)
- Brucella suis (strain ATCC 23445 / NCTC 10510): leuD (A9WVP8; by sequence model); leuC (B0CIF7; by sequence model)
- Brucella suis biovar 1 (strain 1330): leuD (P65276; by sequence model); leuC (Q8FYG9; by sequence model)
- Buchnera aphidicola subsp. Acyrthosiphon pisum (strain APS) (Acyrthosiphon pisum symbiotic bacterium): leuC (P56934; by sequence model); leuD (P56935)
- Buchnera aphidicola subsp. Baizongia pistaciae (strain Bp): leuD (P59516; by sequence model); leuC (P59519; by sequence model)
- Buchnera aphidicola subsp. Cinara cedri (strain Cc): leuC (Q5WPZ8; by sequence model)
- Buchnera aphidicola subsp. Diuraphis noxia: leuC (O85072; by sequence model); leuD (O85073)
- Buchnera aphidicola subsp. Macrosiphoniella ludovicianae: leuC (Q9EVG2; by sequence model)
- Buchnera aphidicola subsp. Pemphigus spyrothecae: leuC (P58945; by sequence model); leuD (P59019; by sequence model)
- Buchnera aphidicola subsp. Pterocomma populeum: leuD (Q9ZEZ5)
- Buchnera aphidicola subsp. Rhopalosiphum padi: leuC (P48573; by sequence model); leuD (P48574)
- Buchnera aphidicola subsp. Schizaphis graminum (strain Sg): leuC (O85065; by sequence model); leuD (O85066)
- Buchnera aphidicola subsp. Thelaxes suberi: leuC (O31293; by sequence model); leuD (O31294)
- Buchnera aphidicola subsp. Uroleucon aeneum: leuC (Q9EVG5; by sequence model)
- Buchnera aphidicola subsp. Uroleucon ambrosiae: leuC (Q9EVG8; by sequence model)
- Buchnera aphidicola subsp. Uroleucon erigeronensis: leuC (Q9EVH4; by sequence model)
- Buchnera aphidicola subsp. Uroleucon helianthicola: leuC (Q9EVH7; by sequence model)
- Buchnera aphidicola subsp. Uroleucon obscurum: leuC (Q9EVI0; by sequence model)
- Buchnera aphidicola subsp. Uroleucon rudbeckiae: leuC (Q9EVE0; by sequence model)
- Buchnera aphidicola subsp. Uroleucon rurale: leuC (Q9AQC6)
- Buchnera aphidicola subsp. Uroleucon solidaginis: leuC (Q9EVI3; by sequence model)
- Buchnera aphidicola subsp. Uroleucon sonchi: leuC (Q9EVI6; by sequence model)
- Burkholderia ambifaria (strain ATCC BAA-244 / DSM 16087 / CCUG 44356 / LMG 19182 / AMMD) (Burkholderia cepacia (strain AMMD)): leuD (Q0BAC6; by sequence model); leuC (Q0BAC8; by sequence model)
- Burkholderia ambifaria (strain MC40-6): leuC (B1Z1N0; by sequence model); leuD (B1Z1N2; by sequence model)
- Burkholderia cenocepacia (strain HI2424): leuC (A0AZ60; by sequence model)
- Burkholderia lata (strain ATCC 17760 / DSM 23089 / LMG 22485 / NCIMB 9086 / R18194 / 383): leuC (Q393X2; by sequence model)
- Burkholderia mallei (strain ATCC 23344): leuC (Q62AI6; by sequence model); leuD (Q62AI8; by sequence model)
- Burkholderia mallei (strain NCTC 10229): leuC (A2S127; by sequence model); leuD (A2S129; by sequence model)
- Burkholderia mallei (strain NCTC 10247): leuC (A3MBT5; by sequence model); leuD (A3MBT7; by sequence model)
- Burkholderia mallei (strain SAVP1): leuC (A1UZ32; by sequence model); leuD (A1UZ33; by sequence model)
- Burkholderia multivorans (strain ATCC 17616 / 249): leuD (A9AMB3; by sequence model)
- Burkholderia orbicola (strain AU 1054): leuC (Q1BM55; by sequence model)
- Burkholderia orbicola (strain MC0-3): leuD (B1K375; by sequence model); leuC (B1K377; by sequence model)
- Burkholderia pseudomallei (strain 1106a): leuD (A3P7N7; by sequence model); leuC (A3P7N9; by sequence model)
- Burkholderia pseudomallei (strain 1710b): leuC (Q3JKG6; by sequence model); leuD (Q3JKG8; by sequence model)
- Burkholderia pseudomallei (strain 668): leuD (A3NM75; by sequence model); leuC (A3NM77; by sequence model)
- Burkholderia pseudomallei (strain K96243): leuC (Q63JK9; by sequence model); leuD (Q63JL1; by sequence model)
- Burkholderia thailandensis (strain ATCC 700388 / DSM 13276 / CCUG 48851 / CIP 106301 / E264): leuD (Q2T7H7; by sequence model); leuC (Q2T7H8; by sequence model)
- Burkholderia vietnamiensis (strain G4 / LMG 22486) (Burkholderia cepacia (strain R1808)): leuC (A4JMB6; by sequence model)
- Caldanaerobacter subterraneus subsp. tengcongensis (strain DSM 15242 / JCM 11007 / NBRC 100824 / MB4) (Thermoanaerobacter tengcongensis): leuD (Q8RDK1); leuC (Q8RDK2; by sequence model)
- Caldicellulosiruptor bescii (strain ATCC BAA-1888 / DSM 6725 / KCTC 15123 / Z-1320) (Anaerocellum thermophilum): leuD (B9MLV3; by sequence model); leuC (B9MLV4; by sequence model)
- Caldicellulosiruptor saccharolyticus (strain ATCC 43494 / DSM 8903 / Tp8T 6331): leuC (A4XJ48; by sequence model); leuD (A4XJ49; by sequence model)
- Caldivirga maquilingensis (strain ATCC 700844 / DSM 13496 / JCM 10307 / IC-167): leuC (A8MDY8; by sequence model)
- Campylobacter concisus (strain 13826): leuC (A7ZFP0; by sequence model)
- Campylobacter curvus (strain 525.92): leuC (A7H0L8; by sequence model)
- Campylobacter fetus subsp. fetus (strain 82-40): leuC (A0RMG7; by sequence model)
- Campylobacter hominis (strain ATCC BAA-381 / DSM 21671 / CCUG 45161 / LMG 19568 / NCTC 13146 / CH001A): leuC (A7HZP6; by sequence model)
- Campylobacter jejuni (strain RM1221): leuC (Q5HS78; by sequence model); leuD (Q5HS79; by sequence model)
- Campylobacter jejuni subsp. doylei (strain ATCC BAA-1458 / RM4099 / 269.97): leuD (A7H664; by sequence model); leuC (A7H665; by sequence model)
- Campylobacter jejuni subsp. jejuni serotype O:2 (strain ATCC 700819 / NCTC 11168): leuC (Q9PLW1; by sequence model); leuD (Q9PLW2; by sequence model)
- Campylobacter jejuni subsp. jejuni serotype O:23/36 (strain 81-176): leuD (A1W1W9; by sequence model); leuC (A1W1X0; by sequence model)
- Campylobacter jejuni subsp. jejuni serotype O:6 (strain 81116 / NCTC 11828): leuD (A8FP32; by sequence model); leuC (A8FP33; by sequence model)
- Candida maltosa (Yeast): LEU1 (Q00464)
- Caulobacter sp. (strain K31): leuD (B0T3B7; by sequence model)
- Caulobacter vibrioides (strain ATCC 19089 / CIP 103742 / CB 15) (Caulobacter crescentus): leuC (Q9ABN0; by sequence model); leuD (Q9ABN1; by sequence model)
- Caulobacter vibrioides (strain NA1000 / CB15N) (Caulobacter crescentus): leuD (B8GY65; by sequence model); leuC (B8GY66; by sequence model)
- Cellvibrio japonicus (strain Ueda107) (Pseudomonas fluorescens subsp. cellulosa): leuC (B3PFN2; by sequence model); leuD (B3PFN3; by sequence model)
- Cereibacter sphaeroides (strain ATCC 17023 / DSM 158 / JCM 6121 / CCUG 31486 / LMG 2827 / NBRC 12203 / NCIMB 8253 / ATH 2.4.1.) (Rhodobacter sphaeroides): leuC (Q3IZI8; by sequence model); leuD (Q3IZJ0; by sequence model)
- Cereibacter sphaeroides (strain ATCC 17025 / ATH 2.4.3) (Rhodobacter sphaeroides): leuC (A4WNV5; by sequence model); leuD (A4WNV6; by sequence model)
- Cereibacter sphaeroides (strain ATCC 17029 / ATH 2.4.9) (Rhodobacter sphaeroides): leuD (A3PMQ7; by sequence model); leuC (A3PMQ9; by sequence model)
- Cereibacter sphaeroides (strain KD131 / KCTC 12085) (Rhodobacter sphaeroides): leuD (B9KMK2; by sequence model); leuC (B9KMK4; by sequence model)
- Chelativorans sp. (strain BNC1): leuC (Q11CQ6; by sequence model)
- Chloroflexus aggregans (strain MD-66 / DSM 9485): leuD (B8G7X5; by sequence model)
- Chloroflexus aurantiacus (strain ATCC 29364 / DSM 637 / Y-400-fl): leuD (B9LGN1; by sequence model)
- Chloroflexus aurantiacus (strain ATCC 29366 / DSM 635 / J-10-fl): leuD (A9WC30; by sequence model)
- Christiangramia forsetii (strain DSM 17595 / CGMCC 1.15422 / KT0803) (Gramella forsetii): leuD (A0M367; by sequence model)
- Chromobacterium violaceum (strain ATCC 12472 / DSM 30191 / JCM 1249 / CCUG 213 / NBRC 12614 / NCIMB 9131 / NCTC 9757 / MK): leuC (Q7NUB6; by sequence model); leuD2 (Q7NUB8; by sequence model); leuD1 (Q7NW22; by sequence model)
- Chromohalobacter israelensis (strain ATCC BAA-138 / DSM 3043 / CIP 106854 / NCIMB 13768 / 1H11) (Chromohalobacter salexigens): leuD (Q1QUQ9; by sequence model)
- Citrifermentans bemidjiense (strain ATCC BAA-1014 / DSM 16622 / JCM 12645 / Bem) (Geobacter bemidjiensis): leuC (B5EHU2; by sequence model)
- Citrobacter koseri (strain ATCC BAA-895 / CDC 4225-83 / SGSC4696): leuC (A8ALM7; by sequence model); leuD (A8ALM8; by sequence model)
- Clavibacter michiganensis subsp. michiganensis (strain NCPPB 382): leuD (A5CQN3; by sequence model)
- Clavibacter sepedonicus (Clavibacter michiganensis subsp. sepedonicus): leuD (B0REY1; by sequence model)
- Clostridioides difficile (strain 630) (Peptoclostridium difficile): leuD (Q18AJ1; by sequence model); leuC (Q18AJ2; by sequence model)
- Clostridium acetobutylicum (strain ATCC 824 / DSM 792 / JCM 1419 / IAM 19013 / LMG 5710 / NBRC 13948 / NRRL B-527 / VKM B-1787 / 2291 / W): leuC (Q97EE0; by sequence model); leuD (Q97EE1)
- Clostridium beijerinckii (strain ATCC 51743 / NCIMB 8052) (Clostridium acetobutylicum): leuC (A6LPX4; by sequence model); leuD (A6LPX5; by sequence model)
- Clostridium botulinum (strain Alaska E43 / Type E3): leuC (B2UYH6; by sequence model); leuD (B2UYT4; by sequence model)
- Clostridium botulinum (strain Eklund 17B / Type B): leuC (B2TIQ9; by sequence model); leuD (B2TIR0; by sequence model)
- Clostridium kluyveri (strain ATCC 8527 / DSM 555 / NBRC 12016 / NCIMB 10680 / K1): leuC (A5MZ75; by sequence model)
- Clostridium pasteurianum: leuD (P31960)
- Colwellia psychrerythraea (strain 34H / ATCC BAA-681) (Vibrio psychroerythus): leuD (Q47WG1; by sequence model); leuC (Q47WG2; by sequence model)
- Corynebacterium aurimucosum (strain ATCC 700975 / DSM 44827 / CIP 107346 / CN-1) (Corynebacterium nigricans): leuD (C3PFZ5; by sequence model)
- Corynebacterium diphtheriae (strain ATCC 700971 / NCTC 13129 / Biotype gravis): leuD (Q6NHK9; by sequence model); leuC (Q6NHL0; by sequence model)
- Corynebacterium efficiens (strain DSM 44549 / YS-314 / AJ 12310 / JCM 11189 / NBRC 100395): leuD (Q8FPR2; by sequence model); leuC (Q8FPR3; by sequence model)
- Corynebacterium glutamicum (strain ATCC 13032 / DSM 20300 / JCM 1318 / BCRC 11384 / CCUG 27702 / LMG 3730 / NBRC 12168 / NCIMB 10025 / NRRL B-2784 / 534): leuC (P58946; by sequence model); leuD (Q8NQV7; by sequence model)
- Corynebacterium glutamicum (strain R): leuC (A4QDS8; by sequence model); leuD (A4QDS9; by sequence model)
- Corynebacterium jeikeium (strain K411): leuC (Q4JUX2; by sequence model); leuD (Q4JUX3; by sequence model)
- Corynebacterium kroppenstedtii (strain DSM 44385 / JCM 11950 / CIP 105744 / CCUG 35717): leuD (C4LJF0; by sequence model)
- Crocosphaera subtropica (strain ATCC 51142 / BH68) (Cyanothece sp. (strain ATCC 51142)): leuC (B1WZV3; by sequence model)
- Cronobacter sakazakii (strain ATCC BAA-894) (Enterobacter sakazakii): leuC (A7MIC7; by sequence model); leuD (A7MQ53; by sequence model)
- Cupriavidus necator (Alcaligenes eutrophus) (Ralstonia eutropha): leuD (Q44022); leuC (Q44023)
- Cupriavidus pinatubonensis (strain JMP 134 / LMG 1197) (Cupriavidus necator (strain JMP 134)): leuC (Q46YV7; by sequence model); leuD (Q46YV9; by sequence model)
- Cyanothece sp. (strain PCC 7425 / ATCC 29141): leuC (B8HLN1; by sequence model)
- Cytophaga hutchinsonii (strain ATCC 33406 / DSM 1761 / CIP 103989 / NBRC 15051 / NCIMB 9469 / D465): leuD (Q11NN7; by sequence model); leuC (Q11NN8; by sequence model)
- Dechloromonas aromatica (strain RCB): leuD (Q47HR2; by sequence model); leuC (Q47HR4; by sequence model)
- Deinococcus deserti (strain DSM 17065 / CIP 109153 / LMG 22923 / VCD115): leuD (C1CVE0; by sequence model)
- Deinococcus radiodurans (strain ATCC 13939 / DSM 20539 / JCM 16871 / CCUG 27074 / LMG 4051 / NBRC 15346 / NCIMB 9279 / VKM B-1422 / R1): leuD2 (Q9RTI0); leuC2 (Q9RTI6; by sequence model); leuD1 (Q9RTY5); leuC1 (Q9RTY9; by sequence model)
- Delftia acidovorans (strain DSM 14801 / SPH-1): leuD (A9BNH1; by sequence model)
- Desulfatibacillum aliphaticivorans: leuC (B8FMM4; by sequence model)
- Desulfitobacterium hafniense (strain Y51): leuC (Q24XT4; by sequence model)
- Desulforapulum autotrophicum (strain ATCC 43914 / DSM 3382 / VKM B-1955 / HRM2) (Desulfobacterium autotrophicum): leuD (C0QDY4; by sequence model)
- Desulfosudis oleivorans (strain DSM 6200 / JCM 39069 / Hxd3) (Desulfococcus oleovorans): leuC (A9A043; by sequence model)
- Desulfovibrio desulfuricans (strain ATCC 27774 / DSM 6949 / MB): leuC (B8J4F9; by sequence model); leuD (B8J4G0; by sequence model)
- Dinoroseobacter shibae (strain DSM 16493 / NCIMB 14021 / DFL 12): leuD (A8LKI9; by sequence model); leuC (A8LKJ1; by sequence model)
- Ectopseudomonas mendocina (strain ymp) (Pseudomonas mendocina): leuD (A4XVW1; by sequence model); leuC (A4XVW2; by sequence model)
- Edwardsiella ictaluri (strain 93-146): leuD (C5B7R1; by sequence model); leuC (C5B7R2; by sequence model)
- Elusimicrobium minutum (strain Pei191): leuC (B2KBD7; by sequence model)
- Endomicrobium trichonymphae: leuD (B1H0A5; by sequence model); leuC (B1H0A6; by sequence model)
- Enterobacter sp. (strain 638): leuD (A4W6H6; by sequence model); leuC (A4W6H7; by sequence model)
- Eremothecium gossypii (strain ATCC 10895 / CBS 109.51 / FGSC 9923 / NRRL Y-1056) (Yeast) (Ashbya gossypii): LEU1 (Q74ZM9)
- Erwinia tasmaniensis (strain DSM 17950 / CFBP 7177 / CIP 109463 / NCPPB 4357 / Et1/99): leuD (B2VDA2; by sequence model)
- Erythrobacter litoralis (strain HTCC2594): leuD (Q2NC39; by sequence model)
- Escherichia coli (strain 55989 / EAEC): leuD (B7L4J2; by sequence model); leuC (B7L4J3; by sequence model)
- Escherichia coli (strain ATCC 8739 / DSM 1576 / NBRC 3972 / NCIMB 8545 / WDCM 00012 / Crooks): leuC (B1IRA6; by sequence model); leuD (B1IRA7; by sequence model)
- Escherichia coli (strain K12 / MC4100 / BW2952): leuD (C4ZPZ4; by sequence model); leuC (C4ZPZ5; by sequence model)
- Escherichia coli (strain K12): leuC (P0A6A6; by sequence model); leuD (P30126)
- Escherichia coli (strain SE11): leuD (B6HZ51; by sequence model); leuC (B6HZ52; by sequence model)
- Escherichia coli (strain SMS-3-5 / SECEC): leuD (B1LG08; by sequence model); leuC (B1LG09; by sequence model)
- Escherichia coli (strain UTI89 / UPEC): leuC (Q1RGC5; by sequence model); leuD (Q1RGC6; by sequence model)
- Escherichia coli O127:H6 (strain E2348/69 / EPEC): leuD (B7UIC1; by sequence model); leuC (B7UIC2; by sequence model)
- Escherichia coli O139:H28 (strain E24377A / ETEC): leuD (A7ZHG3; by sequence model); leuC (A7ZHG4; by sequence model)
- Escherichia coli O157:H7: leuC (Q8XA00; by sequence model); leuD (Q8XA01; by sequence model)
- Escherichia coli O157:H7 (strain EC4115 / EHEC): leuD (B5YZA7; by sequence model); leuC (B5YZA8; by sequence model)
- Escherichia coli O17:K52:H18 (strain UMN026 / ExPEC): leuD (B7N7U6; by sequence model); leuC (B7N7U7; by sequence model)
- Escherichia coli O1:K1 / APEC: leuD (A1A7B9; by sequence model); leuC (A1A7C0; by sequence model)
- Escherichia coli O45:K1 (strain S88 / ExPEC): leuD (B7MAJ6; by sequence model); leuC (B7MAJ7; by sequence model)
- Escherichia coli O6:H1 (strain CFT073 / ATCC 700928 / UPEC): leuC (P0A6A7; by sequence model); leuD (Q8FL79)
- Escherichia coli O6:K15:H31 (strain 536 / UPEC): leuC (Q0TLR7; by sequence model); leuD (Q0TLR8; by sequence model)
- Escherichia coli O7:K1 (strain IAI39 / ExPEC): leuD (B7NHH9; by sequence model); leuC (B7NHI0; by sequence model)
- Escherichia coli O8 (strain IAI1): leuD (B7M116; by sequence model); leuC (B7M117; by sequence model)
- Escherichia coli O81 (strain ED1a): leuD (B7MNS9; by sequence model); leuC (B7MNT0; by sequence model)
- Escherichia coli O9:H4 (strain HS): leuD (A7ZW22; by sequence model); leuC (A7ZW23; by sequence model)
- Escherichia fergusonii (strain ATCC 35469 / DSM 13698 / CCUG 18766 / IAM 14443 / JCM 21226 / LMG 7866 / NBRC 102419 / NCTC 12128 / CDC 0568-73): leuD (B7LWD9; by sequence model); leuC (B7LWE0; by sequence model)
- Flavobacterium johnsoniae (strain ATCC 17061 / DSM 2064 / JCM 8514 / BCRC 14874 / CCUG 350202 / NBRC 14942 / NCIMB 11054 / UW101) (Cytophaga johnsonae): leuC (A5FKC6; by sequence model)
- Francisella philomiragia subsp. philomiragia (strain ATCC 25017 / CCUG 19701 / FSC 153 / O#319-036): leuD (B0TW84; by sequence model)
- Francisella tularensis subsp. holarctica (strain FTNF002-00 / FTA): leuD (A7NES0; by sequence model)
- Francisella tularensis subsp. holarctica (strain LVS): leuD (Q2A1A1; by sequence model)
- Francisella tularensis subsp. holarctica (strain OSU18): leuD (Q0BK19; by sequence model)
- Francisella tularensis subsp. novicida (strain ATCC 15482 / CCUG 33449 / U112): leuD (A0Q406; by sequence model)
- Frankia alni (strain DSM 45986 / CECT 9034 / ACN14a): leuC (Q0RDK7; by sequence model); leuD (Q0RDK8; by sequence model)
- Frankia casuarinae (strain DSM 45818 / CECT 9043 / HFP020203 / CcI3): leuC (Q2J6W9; by sequence model); leuD (Q2J6X0; by sequence model)
- Geobacillus kaustophilus (strain HTA426): leuC (Q5KWJ5; by sequence model); leuD (Q5KWJ6; by sequence model)
- Geobacillus sp. (strain WCH70): leuD (C5D5L7; by sequence model); leuC (C5D5L8; by sequence model)
- Geobacillus thermodenitrificans (strain NG80-2): leuC (A4IRH6; by sequence model)
- Geobacter metallireducens (strain ATCC 53774 / DSM 7210 / GS-15): leuC (Q39W70; by sequence model)
- Geobacter sulfurreducens (strain ATCC 51573 / DSM 12127 / PCA): leuC (Q74BX5; by sequence model)
- Geotalea uraniireducens (strain Rf4) (Geobacter uraniireducens): leuC (A5G7U4; by sequence model)
- Gillisella ampelina (strain ATCC BAA-846 / DSM 112012 / S4) (Agrobacterium vitis): leuC (B9JUD6; by sequence model); leuD (B9JV26; by sequence model)
- Glaesserella parasuis serovar 5 (strain SH0165) (Haemophilus parasuis): leuD (B8F3W7; by sequence model); leuC (B8F3W8; by sequence model)
- Gloeobacter violaceus (strain ATCC 29082 / PCC 7421): leuC (Q7NFV7; by sequence model)
- Gloeothece citriformis (strain PCC 7424) (Cyanothece sp. (strain PCC 7424)): leuC (B7KH96; by sequence model)
- Gluconacetobacter diazotrophicus (strain ATCC 49037 / DSM 5601 / CCUG 37298 / CIP 103539 / LMG 7603 / PAl5): leuD (A9HS54; by sequence model)
- Gluconobacter oxydans (strain 621H) (Gluconobacter suboxydans): leuC (Q5FUG3; by sequence model); leuD (Q5FUG4; by sequence model)
- Granulibacter bethesdensis (strain ATCC BAA-1260 / CGDNIH1): leuC (Q0BRH4; by sequence model); leuD (Q0BRH5; by sequence model)
- Haemophilus influenzae (strain 86-028NP): leuD (Q4QLS1; by sequence model); leuC (Q4QLS2; by sequence model)
- Haemophilus influenzae (strain ATCC 51907 / DSM 11121 / KW20 / Rd): leuD (P44438); leuC (P44968; by sequence model)
- Haemophilus influenzae (strain PittEE): leuD (A5UD82; by sequence model); leuC (A5UD83; by sequence model)
- Haemophilus influenzae (strain PittGG): leuD (A5UIC6; by sequence model)
- Hahella chejuensis (strain KCTC 2396): leuD (Q2SJD7; by sequence model); leuC (Q2SJD8; by sequence model)
- Halalkalibacterium halodurans (strain ATCC BAA-125 / DSM 18197 / FERM 7344 / JCM 9153 / C-125) (Bacillus halodurans): leuC (Q9K8F0; by sequence model); leuD (Q9K8F1; by sequence model)
- Haloarcula marismortui (strain ATCC 43049 / DSM 3752 / JCM 8966 / VKM B-1809) (Halobacterium marismortui): leuC (Q5V518; by sequence model)
- Haloferax volcanii (strain ATCC 29605 / DSM 3757 / JCM 8879 / NBRC 14742 / NCIMB 2012 / VKM B-1768 / DS2) (Halobacterium volcanii): leuC (Q7ZAG7; by sequence model)
- Halorhodospira halophila (strain DSM 244 / SL1) (Ectothiorhodospira halophila (strain DSM 244 / SL1)): leuC (A1WY14; by sequence model)
- Halorubrum lacusprofundi (strain ATCC 49239 / DSM 5036 / JCM 8891 / ACAM 34): leuC (B9LUZ3; by sequence model)
- Halothermothrix orenii (strain H 168 / OCM 544 / DSM 9562): leuC (B8CX22; by sequence model); leuD (B8CX23; by sequence model)
- Helicobacter hepaticus (strain ATCC 51449 / 3B1): leuC (Q7VH31; by sequence model); leuD (Q7VH32; by sequence model)
- Heliobacterium modesticaldum (strain ATCC 51547 / Ice1): leuC (B0TCR2; by sequence model); leuD (B0TCR3; by sequence model)
- Herminiimonas arsenicoxydans: leuC (A4G4F5; by sequence model)
- Herpetosiphon aurantiacus (strain ATCC 23779 / DSM 785 / 114-95): leuD (A9AZ32; by sequence model); leuC (A9B805; by sequence model)
- Histophilus somni (strain 129Pt) (Haemophilus somnus): leuC (Q0I2G3; by sequence model); leuD (Q0I2G4; by sequence model)
- Histophilus somni (strain 2336) (Haemophilus somnus): leuD (B0USF3; by sequence model); leuC (B0USF4; by sequence model)
- Hydrogenobaculum sp. (strain Y04AAS1): leuD (B4U7M0; by sequence model); leuC (B4U7U5; by sequence model)
- Hydrogenovibrio crunogenus (strain DSM 25203 / XCL-2) (Thiomicrospira crunogena): leuC (Q31HI2; by sequence model)
- Jannaschia sp. (strain CCS1): leuC (Q28W60; by sequence model); leuD (Q28W72; by sequence model)
- Janthinobacterium sp. (strain Marseille) (Minibacterium massiliensis): leuC (A6T015; by sequence model)
- Karelsulcia muelleri (strain GWSS) (Sulcia muelleri): leuD (A8Z5R9; by sequence model)
- Kineococcus radiotolerans (strain ATCC BAA-149 / DSM 14245 / SRS30216): leuC (A6W7Q7; by sequence model); leuD (A6W7Q8; by sequence model)
- Klebsiella pneumoniae subsp. pneumoniae (strain ATCC 700721 / MGH 78578): leuD (A6T4L6; by sequence model); leuC (A6T4L7; by sequence model)
- Klebsiella variicola (strain 342) (Klebsiella pneumoniae): leuC (B5Y1W4; by sequence model); leuD (B5Y1W5; by sequence model)
- Kocuria rhizophila (strain ATCC 9341 / DSM 348 / NBRC 103217 / DC2201): leuD (B2GFK7; by sequence model)
- Koribacter versatilis (strain Ellin345): leuC (Q1IMI3; by sequence model); leuD (Q1IMI4; by sequence model)
- Lachnoclostridium phytofermentans (strain ATCC 700394 / DSM 18823 / ISDg) (Clostridium phytofermentans): leuD (A9KT78; by sequence model); leuC (A9KT79; by sequence model)
- Lachnospira eligens (strain ATCC 27750 / DSM 3376 / VPI C15-48 / C15-B4) (Eubacterium eligens): leuD (C4Z1K1; by sequence model)
- Lactococcus lactis subsp. cremoris (strain MG1363): leuD (A2RKR1; by sequence model); leuC (A2RKR3; by sequence model)
- Lactococcus lactis subsp. cremoris (strain SK11): leuC (Q02YY1; by sequence model)
- Lactococcus lactis subsp. lactis (strain IL1403) (Streptococcus lactis): leuC (Q02142; by sequence model); leuD (Q02144)
- Laribacter hongkongensis (strain HLHK9): leuC (C1DD59; by sequence model); leuD (C1DD62; by sequence model)
- Leifsonia xyli subsp. xyli (strain CTCB07): leuD (Q6AFK6; by sequence model); leuC (Q6AFK7; by sequence model)
- Leptospira borgpetersenii serovar Hardjo-bovis (strain JB197): leuD (Q04RN8; by sequence model)
- Leptospira borgpetersenii serovar Hardjo-bovis (strain L550): leuD (Q051Y3; by sequence model)
- Leptospira interrogans serogroup Icterohaemorrhagiae serovar Lai (strain 56601): leuD (Q8F4E5; by sequence model); leuC (Q8F4E6; by sequence model)
- Leptospira interrogans serogroup Icterohaemorrhagiae serovar copenhageni (strain Fiocruz L1-130): leuC (Q72RC4; by sequence model); leuD (Q72RC5; by sequence model)
- Leptothrix cholodnii (strain ATCC 51168 / LMG 8142 / SP-6) (Leptothrix discophora (strain SP-6)): leuD (B1XY42; by sequence model)
- Leuconostoc citreum (strain KM20): leuD (B1MVQ9; by sequence model); leuC (B1MVR0; by sequence model)
- Leuconostoc mesenteroides subsp. mesenteroides (strain ATCC 8293 / DSM 20343 / BCRC 11652 / CCM 1803 / JCM 6124 / NCDO 523 / NBRC 100496 / NCIMB 8023 / NCTC 12954 / NRRL B-1118 / 37Y): leuC (Q03UM2; by sequence model); leuD (Q03UM3; by sequence model)
- Limosilactobacillus fermentum (strain NBRC 3956 / LMG 18251) (Lactobacillus fermentum): leuD (B2GCB7; by sequence model); leuC (B2GCB8; by sequence model)
- Listeria innocua serovar 6a (strain ATCC BAA-680 / CLIP 11262): leuD (Q92A25; by sequence model); leuC (Q92A26; by sequence model)
- Listeria monocytogenes serotype 4a (strain HCC23): leuD (B8DBU1; by sequence model); leuC (B8DBU2; by sequence model)
- Listeria monocytogenes serotype 4b (strain CLIP80459): leuC (C1KWT3; by sequence model); leuD (C1KWT4; by sequence model)
- Listeria monocytogenes serotype 4b (strain F2365): leuD (Q71Y32; by sequence model); leuC (Q71Y33; by sequence model)
- Listeria monocytogenes serovar 1/2a (strain ATCC BAA-679 / EGD-e): leuD (Q8Y5R6; by sequence model); leuC (Q8Y5R7; by sequence model)
- Listeria welshimeri serovar 6b (strain ATCC 35897 / DSM 20650 / CCUG 15529 / CIP 8149 / NCTC 11857 / SLCC 5334 / V8): leuC (A0AK94; by sequence model); leuD (A0AK95; by sequence model)
- Lysinibacillus sphaericus (strain C3-41): leuC (B1HR96; by sequence model)
- Magnetococcus marinus (strain ATCC BAA-1437 / JCM 17883 / MC-1): leuC (A0L8J4; by sequence model); leuD (A0L8J5; by sequence model)
- Mannheimia succiniciproducens (strain KCTC 0769BP / MBEL55E): leuC2 (Q65V07; by sequence model); leuD2 (Q65V08; by sequence model); leuD1 (Q65VR9; by sequence model); leuC1 (Q65VS0; by sequence model)
- Maricaulis maris (strain MCS10) (Caulobacter maris): leuC (Q0AT09; by sequence model)
- Maridesulfovibrio salexigens (strain ATCC 14822 / DSM 2638 / NCIMB 8403 / VKM B-1763) (Desulfovibrio salexigens): leuD (C6BSH0; by sequence model)
- Marinobacter nauticus (strain ATCC 700491 / DSM 11845 / VT8) (Marinobacter aquaeolei): leuD (A1U0X9; by sequence model); leuC (A1U0Y0; by sequence model)
- Marinomonas sp. (strain MWYL1): leuC (A6VX34; by sequence model); leuD (A6VX35; by sequence model)
- Mesorhizobium japonicum (strain LMG 29417 / CECT 9101 / MAFF 303099) (Mesorhizobium loti (strain MAFF 303099)): leuD (Q98E51; by sequence model); leuC (Q98EF1; by sequence model)
- Metallosphaera sedula (strain ATCC 51363 / DSM 5348 / JCM 9185 / NBRC 15509 / TH2): leuD (A4YF02; by sequence model); leuC (A4YF03; by sequence model)

Enzyme classification: EC 4.2.1.33, 3-isopropylmalate dehydratase
Gene Ontology function: GO:0003861 3-isopropylmalate dehydratase activity
Cross-references: KEGG R10170; EcoCyc RXN-13163; MetaCyc RXN-13163
Comment: Multi-step reaction: RHEA:10676 and RHEA:16293
Rhea entry RHEA:32287. (part 1 of 2)
